Organism: Homo sapiens
Source: UniProt family, family

Members (7):
1. EDEM1, EDEM2, EDEM3, MAN1A1, MAN1A2, MAN1B1, MAN1C1

Category: Glycosyl hydrolase 47